Defective SLC1A3 causes episodic ataxia 6 (EA6)

Organism: Homo sapiens
Source: Reactome R-HSA-5619062

There are two classes of glutamate transporters; the excitatory amino acid transporters (EAATs) which depend on an electrochemical gradient of Na+ ions and vesicular glutamate transporters (VGLUTs) which are proton-dependent. Together, these transporters uptake and release glutamate to mediate this neurotransmitter's excitatory signal and are part of the glutamate-gluatamine cycle.
The SLC1 gene family includes five high-affinity glutamate transporters encoded by SLC1, 2, 3, 6 and 7. These transporters can mediate transport of L-Glutamate (L-Glu), L-Aspartate (L-Asp) and D-Aspartate (D-Asp) with cotransport of 3 Na+ ions and H+ and antiport of a K+ ion. This mechanism allows glutamate into cells against a concentration gradient. This is a crucial factor in the protection of neurons against glutamate excitotoxicity (the excitation of nerve cells to their death) in the CNS (Zhou & Danbolt 2014).
SLC1A3 is highly expressed in the cerebellum but also found in the frontal cortex, hippocampus and basal ganglia. Defects in SLC1A3 have been shown to cause episodic ataxia type 6 (EA6; MIM:612656) where mutations in SLC1A3 can lead to decreased glutamate uptake, thus contributing to neuronal hyperexcitability to cause seizures, hemiplegia and episodic ataxia (Jen et al. 2005, de Vries et al. 2009).
PMID: 24578174, 16116111, 19139306

Part of: SLC transporter disorders

Steps:

Step 1. Defective SLC1A3 does not cotransport L-Glu,L-Asp,D-Asp,H+,3Na+ from extracellular region to cytosol
Failed reaction: it does not take place, and no products form. Normal inputs: L-Glu,L-Asp,D-Asp [extracellular region] + 3 Na+ [extracellular region] + H+ [extracellular region] + K+ [cytosol]
Defective catalyst: SLC1A3 mutants [plasma membrane], lacking its normal high-affinity L-glutamate transmembrane transporter activity
The SLC1 gene family includes five high-affinity glutamate transporters encoded by SLC1, 2, 3, 6 and 7. These transporters can mediate transport of L-glutamate (L-Glu), L-Aspartate (L-Asp) and D-Aspartate (D-Asp) with cotransport of 3 Na+ ions and H+ and antiport of a K+ ion. This mechanism allows glutamate into cells against a concentration gradient. This is a crucial factor in the protection of neurons against glutamate excitotoxicity (the excitation of nerve cells to their death) in the CNS.
SLC1A3 is highly expressed in the cerebellum but also found in the frontal cortex, hippocampus and basal ganglia. Defects in SLC1A3 can cause episodic ataxia type 6 (EA6; MIM:612656) where mutations in SLC1A3 can lead to decreased glutamate uptake, thus contributing to neuronal hyperexcitability to cause seizures, hemiplegia and episodic ataxia. Mutations in SLC1A3 that cause EA6 are P290R and C186S (Jen et al. 2005, de Vries et al. 2009 respectively). Both mutations do not cause a complete loss-of function of SLC1A3 but the phenotype seen with the P290R mutation is more severe than that seen with the C186S mutation. For display purposes, the mutations are shown as having complete loss-of-function.
Where:
  L-Glu,L-Asp,D-Asp = any of L-Asp, L-Glu, D-Aspartate(-1)
  L-Asp = L-aspartate(1-)
  L-Glu = L-glutamate(1-)
  D-Aspartate(-1) = D-aspartate(1-)
  SLC1A3 mutants = any of SLC1A3 C186S, SLC1A3 P290R
PMID: 16116111, 19139306

Members (1): SLC1A3